YOL163W (SGD:S000005523)
Organism: Saccharomyces cerevisiae S288C
Type: Gene Ontology causal activity model

Annotated activities:
- YOL163W acts in transmembrane transport [match to sequence model: PMID 16118182]
- YOL163W has transmembrane transporter activity [match to sequence model: PMID 16118182]
Other statements:
- YOL163W (located in membrane) [sequence similarity: PMID 10869563]